Candidate Homo sapiens genes, from OCR of the figure and alias matching: GYPE, TRPV1, EEF1A2, GPI

Caption: Basal ganglial circuitry in Parkinson’s disease (PD) and tentative cannabinoid targets to improve motor disability in PD. Progressive loss of dopaminergic innervation in PD causes overactivity of the indirect (inhibitory) pathway, resulting in excess glutamatergic drive to the GPi and SNpr and diminished activity of the inhibitory GABAergic direct pathway, further disinhibiting the activity of the GPi and SNpr. As output nuclei (GPi and SNpr) use the inhibitory neurotransmitter GABA, this amplified basal ganglia output leads to extreme inhibition of the motor thalamus which acts as a “brake” on motor activity; thus, resulting in the onset of parkinsonian syndrome. The neural circuitry above depicts various possible cannabinoid- based targets (CB1, CB2, and TRPV1 receptors) that can be used to mitigate the symptoms observed in PD. Abbreviations: CB1, cannabinoid receptor 1; TRPV1, transient receptor potential vanilloid 1; GPe, external segment of the globus pallidus; GPi, internal segment of the globus pallidus; SNpc, substantia nigra pars compacta; SNpr, substantia nigra pars reticulata; STN, subthalamic nucleus; GABA, gamma-aminobutyric acid.
Paper: Promising cannabinoid-based therapies for Parkinson’s disease: motor symptoms to neuroprotection. Sandeep Vasant More, et al. Mol Neurodegener. 2015;10:17. PMC4404240, Figure 1
Pathway figure: Basal ganglial circuitry in Parkinson’s disease (PD) and tentative cannabinoid targets to improve motor disability in PD
